Reaction class: C1b-C4a:*-*:C2y+O1a-C2y+O4a
KEGG reaction class RC01033 (atom-type changes at the reaction centre, the different atoms and the matched atoms)

[Substrate-product pairs]
(-)-Perillyl alcohol / Perillyl aldehyde
Myrtenol / Myrtenal
Pentalen-13-ol / Pentalen-13-al
[(4S)-4-(5,5-Dimethylcyclohex-1-en-1-yl)-cyclohex-1-en-1-yl]methanol / (4S)-4-(5,5-Dimethylcyclohex-1-en-1-yl)cyclohex-1-ene-1-carbaldehyde

[Reactions]
(-)-Perillyl alcohol + NAD+ <=> Perillyl aldehyde + NADH + H+ (R03945)
Myrtenol + Oxygen + Acceptor <=> Myrtenal + 2 H2O + Reduced acceptor (R06402)
Pentalen-13-ol + 2 Reduced ferredoxin + 2 H+ + Oxygen <=> Pentalen-13-al + 2 Oxidized ferredoxin + 2 H2O (R09813)
[(4S)-4-(5,5-Dimethylcyclohex-1-en-1-yl)-cyclohex-1-en-1-yl]methanol + Oxygen + [Reduced NADPH---hemoprotein reductase] <=> (4S)-4-(5,5-Dimethylcyclohex-1-en-1-yl)cyclohex-1-ene-1-carbaldehyde + 2 H2O + [Oxidized NADPH---hemoprotein reductase] (R12228)

[Pathways]
Limonene degradation (rn00903)
Pinene, camphor and geraniol degradation (rn00907)

[Orthologs]
limonene hydroxylase [EC:1.14.14.51 1.14.14.52 1.1.1.243 1.1.1.144] (K14732)
